Regulon: NsrR2 regulon
Species: Thauera sp. MZ1T
Database: RegPrecise 3
Biological process: Nitrosative stress response
Effector: Nitric oxide
Regulator family: Rrf2
Regulator locus tag: Tmz1t_0412
Regulog: NsrR2 - Various betaproteobacteria
Regulator type: Transcription factor
Regulation mode: repressor
Size: 3 genes in 2 operons
Method: comparative genomics reconstruction; positions are relative to the first gene's start codon

Regulated operons:
- Tmz1t_0413-fdxA. Site: GATGCATTTAATATGTATC at -46 (score 5.8). Genes: Tmz1t_0413: Hemerythrin HHE cation binding domain protein; fdxA (Tmz1t_0414): 4Fe-4S ferredoxin, iron-sulfur binding.
- nsrR. Site: GATACATATTAAATGCATC at -93 (score 5.8). Genes: nsrR (Tmz1t_0412): Nitrite-sensitive transcriptional repressor NsrR.
